Candidate Mus musculus genes, from OCR of the figure and alias matching: Rhoa, ras, Rhob

Caption: A schematic diagram of the proposed signaling pathway. FTase: farnesyltransferase; ROCK: Rho kinase; mDia: mammalian homolog of Drosophila diaphanous.
Paper: Tipifarnib prevents development of hypoxia-induced pulmonary hypertension. Lucie Duluc, et al. Cardiovasc Res. 2017 Mar;113(3):276-287. PMC5408956, F8
Pathway figure: Schematic diagram of the proposed signaling pathway
